Ligand: interleukin 10 (IL10)
Organism: Homo sapiens

Receptors in cell-cell communication lists:
- IL10R A/B: listed by Kirouac 2010